Relations of Homo sapiens KDM4B in PhosphoSitePlus, through Pathway Commons

KDM4B has its phosphorylation controlled by MAPK1 [PMID 15302935, 19690332, 20736484, 21712546, 21983960, 22115753 and 11 more].